CPR1 (SGD:S000002562)
GO-CAM causal activity model. Organism: Saccharomyces cerevisiae S288C.

Annotated activities:
- CPR1 has cyclosporin A binding [mutant phenotype: PMID 7515500]
- CPR1 has mRNA binding [high throughput direct assay: PMID 23222640]
- CPR1 acts in positive regulation of meiotic nuclear division [genetic interaction, mutant phenotype: PMID 15643056]
- CPR1 has peptidyl-prolyl cis-trans isomerase activity [direct assay: PMID 2687115]
Other statements:
- CPR1 (located in mitochondrial intermembrane space) [direct assay: PMID 22984289]
- CPR1 (located in mitochondrion) [high throughput direct assay: PMID 16823961]
- CPR1 (located in mitochondrion) [high throughput direct assay: PMID 24769239]
- CPR1 (located in nucleus) [direct assay: PMID 15643056]
- CPR1 (part of Set3 complex) [direct assay: PMID 11711434]
- CPR1 (part of Set3 complex) [physical interaction: PMID 15643056]